DCAF8: pathway-derived functional interactions
Reactome functional interaction network. Organism: Homo sapiens.

DCAF8 is acted on by [catalysis] COPS2, COPS3, COPS4, COPS5, COPS6, COPS7A, COPS7B, COPS8, GPS1.
DCAF8 is functionally linked, without direction, to [same complex, shared input] CAND1, CCDC22, COMMD1, NEDD8, UBE2M.
DCAF8 is functionally linked, without direction, to [same complex] CUL4A, CUL4B, DDB1, RBX1.